AVPR2
Organism: Homo sapiens
Protein name: Vasopressin V2 receptor

Ligands in cell-cell communication lists:
1. AVP (Vasopressin-neurophysin 2-copeptin): listed by Baccin 2019 (via LIANA), CellCall (via LIANA), CellChatDB (via LIANA), CellChatDB v2, CellPhoneDB (via LIANA), CellPhoneDB v5, CellTalkDB, Cellinker (via LIANA), ConnectomeDB2025, EMBRACE (via LIANA), Guide to Pharmacology (via LIANA), HPMR (via LIANA), ICELLNET v2, LIANA consensus, LRdb, NicheNet v1, NicheNet v2, OmniPath ligrecextra, Qiao 2014, Ramilowski 2015, connectomeDB2020, iTALK; AVP signalling; secreted signaling; KEGG: hsa04080; Signaling by Vasopressin; ligand-receptor; GPCR; secreted ligand; literature supported; stimulation; PMID 32360346, 9884074, 11857925, 10780976, 9322919, 12446593, 9459574, 15084136, 9264324, 9864265, 10519430, 7774575, 11012895, 16158071, 1560825, 36054364, 33664408, 33742150, 34020960, 10644689
2. OXT (Oxytocin-neurophysin 1 proprotein): listed by Baccin 2019 (via LIANA), CellPhoneDB v5, CellTalkDB, ConnectomeDB2025, EMBRACE (via LIANA), Guide to Pharmacology (via LIANA), ICELLNET v2, LIANA consensus, LRdb, NicheNet v1, NicheNet v2, OmniPath ligrecextra, Pavlicev 2017, Ramilowski 2015, connectomeDB2020, iTALK; Signaling by Oxytocin; ligand-receptor; GPCR; secreted ligand; literature supported; stimulation; PMID 30737392, 9884074, 9322919, 9459574, 9264324, 7774575, 12660315
3. C1QTNF1 (Complement C1q tumor necrosis factor-related protein 1): listed by Baccin 2019 (via LIANA), CellTalkDB, Cellinker (via LIANA), EMBRACE (via LIANA), LIANA consensus, LRdb, NicheNet v2, OmniPath ligrecextra, Ramilowski 2015, connectomeDB2020, iTALK; secreted ligand; literature supported; PMID 12409230
4. GNAS (Protein ALEX): listed by Baccin 2019 (via LIANA), CellTalkDB, EMBRACE (via LIANA), LIANA consensus, LRdb, NicheNet v2, OmniPath ligrecextra, Ramilowski 2015, connectomeDB2020, iTALK; secreted ligand; literature supported; PMID 8621513, 34020960, 15782186
5. (-)-Morphine: listed by MetaLinksDB; metabolite binding; score 382
6. 2-Arachidonyl Glycerol ether: listed by MetaLinksDB; metabolite binding; score 205
7. ADCYAP1 (Pituitary adenylate cyclase-activating polypeptide): listed by NicheNet v1; predicted
8. ADM (Pro-adrenomedullin): listed by NicheNet v1; predicted
9. ADM2 (Protein ADM2): listed by NicheNet v1; predicted
10. APOB (Apolipoprotein B-100): listed by NicheNet v1; predicted
11. Acetaldehyde: listed by MetaLinksDB; metabolite binding; score 322
12. Adenosine: listed by MetaLinksDB; metabolite binding; score 921
13. Alfentanil: listed by MetaLinksDB; metabolite binding; score 273
14. Amitriptyline: listed by MetaLinksDB; metabolite binding; score 286
15. Amoxapine: listed by MetaLinksDB; metabolite binding; score 214
16. Amphetamine: listed by MetaLinksDB; metabolite binding; score 275
17. Anandamide: listed by MetaLinksDB; metabolite binding; score 211
18. CALCA (Calcitonin gene-related peptide 1): listed by NicheNet v1; predicted
19. CALCB (Calcitonin gene-related peptide 2): listed by NicheNet v1; predicted
20. CGA (Glycoprotein hormones alpha chain): listed by NicheNet v1; predicted
21. CRH (Corticotropin-releasing hormone): listed by NicheNet v1; predicted
22. Carvedilol: listed by MetaLinksDB; metabolite binding; score 274
23. Chlorpromazine: listed by MetaLinksDB; metabolite binding; score 332
24. Ciprofloxacin: listed by MetaLinksDB; metabolite binding; score 282
25. Clenbuterol: listed by MetaLinksDB; metabolite binding; score 276
26. Cyclohexylamine: listed by MetaLinksDB; metabolite binding; score 307
27. D-Mannose: listed by MetaLinksDB; metabolite binding; score 322
28. Desipramine: listed by MetaLinksDB; metabolite binding; score 280
29. Dopamine: listed by MetaLinksDB; metabolite binding; score 932
30. EGF (Pro-epidermal growth factor): listed by NicheNet v1; predicted
31. FSHB (Follitropin subunit beta): listed by NicheNet v1; predicted
32. GCG (Pro-glucagon): listed by NicheNet v1; predicted
33. GHRH (Somatoliberin): listed by NicheNet v1; predicted
34. GIP (Gastric inhibitory polypeptide): listed by NicheNet v1; predicted
35. Glycine: listed by MetaLinksDB; metabolite binding; score 283
36. Guanosine diphosphate: listed by MetaLinksDB; metabolite binding; score 900
37. Guanosine triphosphate: listed by MetaLinksDB; metabolite binding; score 900
38. Histamine: listed by MetaLinksDB; metabolite binding; score 935; metabolite activation
39. IAPP (Islet amyloid polypeptide): listed by NicheNet v1; predicted
40. INSL3 (Insulin-like 3): listed by NicheNet v1; predicted
41. L-Arginine: listed by MEBOCOST; metabolite receptor; PMID 24706579
42. LHB (Lutropin subunit beta): listed by NicheNet v1; predicted
43. NPS (Neuropeptide S): listed by NicheNet v1; predicted
44. Norepinephrine: listed by MetaLinksDB; metabolite binding; score 922
45. Nortriptyline: listed by MetaLinksDB; metabolite binding; score 286
46. Oxymetazoline: listed by MetaLinksDB; metabolite binding; score 270
47. PA(16:0/16:0): listed by MetaLinksDB; metabolite binding; score 322
48. PE(16:0/16:0): listed by MetaLinksDB; metabolite binding; score 322
49. POMC (Pro-opiomelanocortin): listed by NicheNet v1; predicted
50. PTH (Parathyroid hormone): listed by NicheNet v1; predicted
51. PTH2 (Tuberoinfundibular peptide of 39 residues): listed by NicheNet v1; predicted
52. PTHLH (Parathyroid hormone-related protein): listed by NicheNet v1; predicted
53. Palmitic acid: listed by MetaLinksDB; metabolite binding; score 467; metabolite activation
54. Polyoxyethylene 40 monostearate: listed by MetaLinksDB; metabolite binding; score 287
55. Prazosin: listed by MetaLinksDB; metabolite binding; score 366
56. Prostaglandin E1: listed by MetaLinksDB; metabolite binding; score 271
57. Prostaglandin E2: listed by MetaLinksDB; metabolite binding; score 928
58. RLN1 (Prorelaxin H1): listed by NicheNet v1; predicted
59. RLN2 (Prorelaxin H2): listed by NicheNet v1; predicted
60. RLN3 (Relaxin-3): listed by NicheNet v1; predicted
61. Retinal: listed by MetaLinksDB; metabolite binding; score 322
62. SCT (Secretin): listed by NicheNet v1; predicted
63. Serotonin: listed by MetaLinksDB; metabolite binding; score 928
64. TF (Serotransferrin): listed by NicheNet v1; predicted
65. TSHB (Thyrotropin subunit beta): listed by NicheNet v1; predicted
66. Tamsulosin: listed by MetaLinksDB; metabolite binding; score 325
67. Thioproperazine: listed by MetaLinksDB; metabolite binding; score 275
68. Thymidine: listed by MetaLinksDB; metabolite binding; score 205
69. Trazodone: listed by MetaLinksDB; metabolite binding; score 209
70. Trehalose: listed by MetaLinksDB; metabolite binding; score 322
71. VIP (VIP peptides): listed by NicheNet v1; predicted
72. Valsartan: listed by MetaLinksDB; metabolite binding; score 417; metabolite activation
73. WNT5A (Protein Wnt-5a): listed by NicheNet v1; predicted
74. beta-Ionone: listed by MetaLinksDB; metabolite binding; score 322